Candidate Homo sapiens genes, from OCR of the figure and alias matching: HPD, CCN6, AGO2, VSX1, F2, RHAG

Caption: Biosynthetic pathway of ginsenosides
Paper: The AP2/ERF Transcription Factor PgERF120 Regulates Ginsenoside Biosynthesis in Ginseng. Yang Jiang, et al. Biomolecules. 2024 Mar;14(3). PMC10968211, F12
Pathway figure: AP2/ERF Transcription Factor PgERF120 Regulates Ginsenoside Biosynthesis in Ginseng
